A glycan

Properties:
* Mass: 203.2 (P-Und)
* Composition: (GlcNAc)1 (P-Und)1

Pathways:
* Teichoic acid biosynthesis (map00552)

Name of this glycan: beta-GlcNAc-P-undecaprenol
KEGG glycan G13163
Also called: Und-P-GlcNAc; C55-P-GlcNAc; (GlcNAc)1 (P-Und)1

References:
* Iwasaki H et al. Structure and glycosylation of lipoteichoic acids in Bacillus strains. J Bacteriol 171:424-9 (1989) PMID:2914853
* Rismondo J et al. GtcA is required for LTA glycosylation in Listeria monocytogenes serovar 1/2a and Bacillus subtilis. Cell Surf 6:100038 (2020) PMID:32743150
* Shimada A et al. The function of beta-N-acetyl-D-glucosaminyl monophosphorylundecaprenol in biosynthesis of lipoteichoic acids in a group of Bacillus strains. Eur J Biochem 176:559-65 (1988) PMID:3169013
